FMN regulon
Pseudomonas entomophila L48, RegPrecise 3

Biological process: Riboflavin biosynthesis
Effector: Flavin mononucleotide
Regulator family: RF00050
Regulog: FMN - Pseudomonadaceae
Regulator type: RNA regulatory element
Size: 1 genes in 1 operons
Method: comparative genomics reconstruction; positions are relative to the first gene's start codon

Regulated operons:
- ribB. Element: CAAGGGTCTTCAGGG... at -223 (score 113.5). Genes: ribB (PSEEN0609): 3,4-dihydroxy-2-butanone 4-phosphate synthase.
